EC 5.1.3.43: sulfoquinovose mutarotase (BRENDA)
MetaCyc pathways: sulfoquinovose degradation I; sulfoquinovose degradation V

Abayakoon, P.; Lingford, J.P.; Jin, Y.; Bengt, C.; Davies, G.J.; Yao, S.; Goddard-Borger, E.D.; Williams, S.J. Discovery and characterization of a sulfoquinovose mutarotase using kinetic analysis at equilibrium by exchange spectroscopy (2018), Biochem. J., 475, 1371-1383 .
Organisms: Herbaspirillum seropedicae, Herbaspirillum seropedicae AU14040
Substrates and products: 6-sulfo-alpha-D-quinovose <=> 6-sulfo-beta-D-quinovose [Herbaspirillum seropedicae, Herbaspirillum seropedicae AU14040]; 6-sulfo-beta-D-quinovose <=> 6-sulfo-alpha-D-quinovose [Herbaspirillum seropedicae, Herbaspirillum seropedicae AU14040]; enzyme additionally catalyzes the mutarotation of various aldohexoses with an equatorial 2-hydroxy group, including D-galactose, D-glucose, D-glucose-6-phosphate (Glc-6-P), and D-glucuronic acid, but not D-mannose. SQM display only 5fold selectivity in terms of efficiency (kcat/KM) for sulfoquinovose versus the glycolysis intermediate Glc-6-P, its proficiency [kuncat/(kcat/KM)] for sulfoquinovose is 17000fold better than for Glc-6-P [Herbaspirillum seropedicae, Herbaspirillum seropedicae AU14040]
KM: 1 mM for 6-sulfo-alpha-D-quinovose (pH not specified in the publication, temperature not specified in the publication) [Herbaspirillum seropedicae]; 2.08 mM for 6-sulfo-beta-D-quinovose (pH not specified in the publication, temperature not specified in the publication) [Herbaspirillum seropedicae]
kcat: 308 s-1 for 6-sulfo-alpha-D-quinovose (pH not specified in the publication, temperature not specified in the publication) [Herbaspirillum seropedicae]; 337 s-1 for 6-sulfo-beta-D-quinovose (pH not specified in the publication, temperature not specified in the publication) [Herbaspirillum seropedicae]
kcat/KM: 162 mM-1 s-1 for 6-sulfo-beta-D-quinovose (pH not specified in the publication, temperature not specified in the publication) [Herbaspirillum seropedicae]; 307 mM-1 s-1 for 6-sulfo-alpha-D-quinovose (pH not specified in the publication, temperature not specified in the publication) [Herbaspirillum seropedicae]
Cloning: expression in Escherichia coli [Herbaspirillum seropedicae]
Names used: WP_069374721 [Herbaspirillum seropedicae]